Diagrammatic summary of dinoflagellate orthologues in the direct reversal of DNA damage pathway
DNA Damage Response Pathways in Dinoflagellates. Chongping Li, et al. Microorganisms. 2019 Jul;7(7):191. PMC6680887, F2

Diagrammatic summary of dinoflagellate orthologues in the direct reversal of DNA damage pathway. (A) Repair of O6-methylguanine by the MGMT protein. (B) Repair of N1-methyladenine and N3-methylcytosine by ALKB protein. Only N1-methyladenine is represented.
